Acetyl-CoA biosynthesis in Porphyromonas gingivalis (strain ATCC BAA-308 / W83)

Class: Metabolic intermediate biosynthesis

Sub-pathway: acetyl-CoA from acetate
Step 1 of 2: Acetate kinase, gene ackA (PG_1081), UniProt Q7MVI0, EC 2.7.2.1
  acetate + ATP = acetyl phosphate + ADP [RHEA:11352]
  Cofactors: Mg(2+), Mn(2+)
  Location: Cytoplasm
  Evidence for the pathway: by sequence model
